RHEA:62252: Zn(2+)(out) + 2 hydrogencarbonate(out) = Zn(2+)(in) + 2 hydrogencarbonate(in)

Left side:
- Zn(2+) [zinc(2+)] (outside): CHEBI:29105; formula Zn, charge 2; SMILES [Zn+2]
- 2 x hydrogencarbonate (outside): CHEBI:17544; formula CHO3, charge -1; SMILES O=C([O-])O
Right side:
- Zn(2+) [zinc(2+)] (inside): CHEBI:29105; formula Zn, charge 2; SMILES [Zn+2]
- 2 x hydrogencarbonate (inside): CHEBI:17544; formula CHO3, charge -1; SMILES O=C([O-])O
Reaction SMILES (left to right): [Zn+2].O=C([O-])O.O=C([O-])O>>[Zn+2].O=C([O-])O.O=C([O-])O
Status: approved, transport across a membrane, chemically balanced.
Cross-references: Reactome R-HSA-442387.3

Enzymes curated in Swiss-Prot (9 proteins, 7 organisms):
- Bos taurus (Bovine): SLC39A14, Metal cation symporter ZIP14 (A5D7L5; physiological direction left-to-right; by similarity)
- Danio rerio (Zebrafish) (Brachydanio rerio): slc39a14, Metal cation symporter ZIP14 (A0A0G2KQY6; physiological direction left-to-right; by similarity)
- Homo sapiens (Human): SLC39A14, Metal cation symporter ZIP14 (Q15043; physiological direction left-to-right; curator inference; PMID:15642354); SLC39A8, Metal cation symporter ZIP8 (Q9C0K1; curator inference; PMID:12504855, PMID:29337306)
- Mus musculus (Mouse): Slc39a14, Metal cation symporter ZIP14 (Q75N73; physiological direction left-to-right; curator inference; PMID:21653899, PMID:15863613, PMID:16950869, PMID:18270315); Slc39a8, Metal cation symporter ZIP8 (Q91W10; curator inference; PMID:18037372)
- Pongo abelii (Sumatran orangutan) (Pongo pygmaeus abelii): SLC39A14, Metal cation symporter ZIP14 (Q5RAB7; physiological direction left-to-right; by similarity)
- Rattus norvegicus (Rat): Slc39a8, Metal cation symporter ZIP8 (Q5FVQ0; curator inference; PMID:22898811)
- Xenopus tropicalis (Western clawed frog) (Silurana tropicalis): slc39a14, Metal cation symporter ZIP14 (A4IGY6; physiological direction left-to-right; by similarity)

Literature: PMID:18037372, PMID:22563477, PMID:27166256, PMID:21653899, PMID:22898811
